Organism: Salmonella paratyphi C (strain RKS4594)

Member: 8-amino-7-oxononanoate synthase, gene bioF (SPC_0791), UniProt C0PWY3, EC 2.3.1.47
  6-carboxyhexanoyl-[ACP] + L-alanine + H(+) = (8S)-8-amino-7-oxononanoate + holo-[ACP] + CO2 [RHEA:42288]
  Cofactors: pyridoxal 5'-phosphate
  Evidence for the pathway: by sequence model
Member: Pimeloyl-[acyl-carrier protein] methyl ester esterase, gene bioH (SPC_3579), UniProt C0Q0I5, EC 3.1.1.85
  6-carboxyhexanoyl-[ACP] methyl ester + H2O = 6-carboxyhexanoyl-[ACP] + methanol + H(+) [RHEA:42700]
  Location: Cytoplasm
  Evidence for the pathway: by sequence model

Sub-pathway: biotin from 7,8-diaminononanoate
Step 2 of 2: Biotin synthase, gene bioB (SPC_0790), UniProt C0PWY2, EC 2.8.1.6
  (4R,5S)-dethiobiotin + (sulfur carrier)-SH + 2 reduced [2Fe-2S]-[ferredoxin] + 2 S-adenosyl-L-methionine = (sulfur carrier)-H + biotin + 2 5'-deoxyadenosine + 2 L-methionine + 2 oxidized [2Fe-2S]-[ferredoxin] [RHEA:22060]
  Cofactors: [4Fe-4S] cluster, [2Fe-2S] cluster
  Evidence for the pathway: by sequence model

Pathway: biotin biosynthesis (cofactor biosynthesis) in Salmonella paratyphi C (strain RKS4594).
